Ortholog: emericellamide biosynthesis, highly reducing iterative type I polyketide synthase
KEGG ortholog K15419
Symbol: EASB
